CD36 (CD36 molecule (CD36 blood group))
Homo sapiens, PhosphoSitePlus regulatory sites

Protein type: Cell adhesion; Membrane protein, integral; Membrane protein, multi-pass
UniProt: P16671

Modified sites with a known effect (3):
- T92 phosphorylation: VKQRGPYtYRVRFLA | domain CD36 | function: molecular association, regulation | process: signaling pathway regulation | protein binding: THBS1 (disrupted) | PMID 22247259
- K469 ubiquitylation: SYCACRSkTIK____ | function: protein degradation; molecular association, regulation; ubiquitination | protein binding: IRS1 (induced) | note: inhibits insulin-stimulated IRS1 degradation, disrupts IRS1 interaction with CUL7 and Fyn, regulates IRS1 ubiquitination | PMID 18316598; 29269414
- K472 ubiquitylation: ACRSKTIk_______ | function: protein degradation; molecular association, regulation; ubiquitination | protein binding: IRS1 (induced) | note: inhibits insulin-stimulated IRS1 degradation, disrupts IRS1 interaction with CUL7 and Fyn, regulates IRS1 ubiquitination | PMID 18316598; 29269414
